GAGE7 (Homo sapiens): relations recorded in Comparative Toxicogenomics Database

GAGE7 is affected by 5-aza-2'-deoxycytidine [PMID 19401350]; aldehyde [PMID 25014914]; butanal [PMID 26079696]; pentanal [PMID 26079696]; propanal [PMID 26079696].